Organism: Cereibacter sphaeroides (strain ATCC 17025 / ATH 2.4.3) (Rhodobacter sphaeroides)

Sub-pathway: deamido-NAD(+) from nicotinate D-ribonucleotide
Step 1 of 1: Probable nicotinate-nucleotide adenylyltransferase, gene nadD (Rsph17025_0489), UniProt A4WPT1, EC 2.7.7.18
  nicotinate beta-D-ribonucleotide + ATP + H(+) = deamido-NAD(+) + diphosphate [RHEA:22860]
  Function: Catalyzes the reversible adenylation of nicotinate mononucleotide (NaMN) to nicotinic acid adenine dinucleotide (NaAD).
  Evidence for the pathway: by sequence model

Pathway: NAD(+) biosynthesis (cofactor biosynthesis) in Cereibacter sphaeroides (strain ATCC 17025 / ATH 2.4.3) (Rhodobacter sphaeroides).
